Curated chemical-gene interactions, Comparative Toxicogenomics Database
Organism: Salmo salar

Effects on cell and tissue processes:
- [Dichlorodiphenyl Dichloroethylene affects lipid metabolic process] which results in increased abundance of the compound, in Hepatocytes, Cells, Cultured (PMID 29148584)

Compound: malonic acid (MeSH C030290)
